Ectodermin-SMAD4 complex
Homo sapiens, CORUM

Functions: nucleus; transforming growth factor beta receptor signaling pathway; protein ubiquitination
Purification: anti tag coimmunoprecipitation
Reference: PMID 15820681

Subunits (2):
- TRIM33 (tripartite motif containing 33): E3 ubiquitin-protein ligase TRIM33
- SMAD4 (SMAD family member 4): Mothers against decapentaplegic homolog 4
